Reaction: O-[S-(3R-hydroxy-9Z,21Z-tetracontadienoylpantetheine)-4'-phosphoryl]-L-serine residue (MNXM11058) + NADP(+) (MNXM5) = O-[S-3-oxo-(9Z,21Z-tetracontadienoylpantetheine)-4'-phosphoryl]-L-serine residue (MNXM11059) + H(+) (MNXM1) + NADPH (MNXM738702)
Mass and charge balanced.
Compounds:
- O-[S-(3R-hydroxy-9Z,21Z-tetracontadienoylpantetheine)-4'-phosphoryl]-L-serine residue (MNXM11058; chebi:87887), C54H99N3O10PS*2, charge -1, SMILES [*]N[C@@H](COP(=O)([O-])OCC(C)(C)[C@@H](O)C(=O)NCCC(=O)NCCSC(=O)C[C@H](O)CCCCC/C=C\CCCCCCCCCC/C=C\CCCCCCCCCCCCCCCCCC)C([*])=O
- NADP(+) (MNXM5; chebi:58349), C21H25N7O17P3, charge -3, SMILES NC(=O)C1=CC=C[N+]([C@@H]2O[C@H](COP(=O)([O-])OP(=O)([O-])OC[C@H]3O[C@@H](N4C=NC5=C4N=CN=C5N)[C@H](OP(=O)([O-])[O-])[C@@H]3O)[C@@H](O)[C@H]2O)=C1
- O-[S-3-oxo-(9Z,21Z-tetracontadienoylpantetheine)-4'-phosphoryl]-L-serine residue (MNXM11059; chebi:87886), C54H97N3O10PS*2, charge -1, SMILES [*]N[C@@H](COP(=O)([O-])OCC(C)(C)[C@@H](O)C(=O)NCCC(=O)NCCSC(=O)CC(=O)CCCCC/C=C\CCCCCCCCCC/C=C\CCCCCCCCCCCCCCCCCC)C([*])=O
- H(+) (MNXM1; mnx:PROTON), H, charge 1, SMILES [H+]
- NADPH (MNXM738702; chebi:57783), C21H26N7O17P3, charge -4, SMILES NC(=O)C1=CN([C@@H]2O[C@H](COP(=O)([O-])OP(=O)([O-])OC[C@H]3O[C@@H](N4C=NC5=C4N=CN=C5N)[C@H](OP(=O)([O-])[O-])[C@@H]3O)[C@@H](O)[C@H]2O)C=CC1

The same reaction in each source database:
- MetaCyc: a cis,cis-delta9,21-3-hydroxyC40:2-[acp] + NADP+ <= a cis,cis-delta9,21-3-oxo-C40:2-[acp] + NADPH + H+
- ModelSEED: NADPH + H+ + a cis,cis-delta9,21-3-oxo-C40:2-[acp] = NADP + a cis,cis-delta9,21-3-hydroxyC40:2-[acp]

Names: cis,cis-delta9,21-3-oxo-C40:2-[acyl-carrier protein] reductase; RXN1G-252.c; RXN1G-252.d; RXN1G-252.m; RXN1G-252.n; 3-oxoacyl-[acyl-carrier-protein] reductase
EC numbers: 1.1.1.100 (3-oxoacyl-[acyl-carrier-protein] reductase); 1.1.1.M9
Source identifiers: MetaCyc RXN1G-252, ModelSEED rxn26596, ModelSEED rxn38590, ModelSEED rxn38591, ModelSEED rxn38592
MetaNetX MNXR123512
